Schematic diagram of VWA1 and Rac2’s roles in condylar cartilage under mechanical stress
Roles of VWA1 and Rac2 in compensatory and decompensatory responses via FGF9/FGFR3 and p38 MAPK signaling pathways in condylar chondrocytes under distinct mechanical stress. Yuqi Liu, et al. Arthritis Res Ther. 2025 May 31;27(NA). PMC12125911, F7

A schematic diagram of VWA1 and Rac2’s roles in condylar cartilage under mechanical stress. VWA1 mediated compensatory responses via regulating FGF9/FGFR3 pathway with upregulation of anabolic COL2A1 and ACAN as well as anti-apoptotic Bcl2, contributing to homeostatic maintenance. Rac2 mediated decompensatory responses via regulating p38 MAPK pathway with upregulation of catabolic MMP13 and ADAMTS5 as well as apoptotic Caspase3, contributing to homeostatic disruption

Text mining of the figure suggests these Homo sapiens genes: VWA1, FGF9, FGFR3, ACAN, BCL2, MMP13, ADAMTS5, RAC2
